# MORC2
Type: protein
Organism: Homo sapiens
Identifier: Q9Y6X9
Protein name: ATPase MORC2

Curated causal relations that act on it:
HUSH epigenetic repressor complex (complex: PPHLN1, MPHOSPH8, TASOR) up-regulates the activity of MORC2 by binding.
  Evidence (PMID 33144593; Homo sapiens): The Human Silencing Hub (HUSH) complex is necessary for epigenetic repression of LINE-1 elements. We show that HUSH-depletion in human cell lines and primary fibroblasts leads to induction of interferon-stimulated genes (ISGs) through JAK/STAT signaling. It is associated with H3K9me3-dense genomic regions, including the 3 prime ends of zinc finger genes and functions to repress zinc finger genes and ribosomal DNAs25–27. The HUSH complex partners with the chromatin regulator MORC2, which contains a zinc finger and an ATPase domain

PAK1 (Serine/threonine-protein kinase PAK 1) up-regulates the activity of MORC2 by phosphorylation at Ser739 (ATPSRKRsVAVSDEE).
  Evidence (PMID 25888627; Homo sapiens, BGC-823 cell; done): We demonstrate that PAK1-mediated MORC2 phosphorylation promotes cell cycle progression, defective phosphorylation of MORC2-S677A results in attenuated cell proliferation and tumorigenicity of gastric cancer cells, which is significantly enhanced in overexpression of phospho-mimic MORC2-S677E form, suggesting the importance of MORC2 phosphorylation in tumorigenesis.
  Evidence (PMID 23260667; Homo sapiens): In support of this notion, selective knockdown of endogenous PAK1 significantly reduced the association of MORC2 with chromatin (XREF_FIG, compare lane 4 with 3). PAK1 phosphorylation of MORC2 on serine 739 regulates an ATPase-dependent chromatin remodeling following DSB damage and facilitates efficient DSB repair.

PRKACA (cAMP-dependent protein kinase catalytic subunit alpha) stabilizes MORC2 by phosphorylation at Thr582 (LEALQKTtPIRSQAD).
  Evidence (PMID 32401166; Homo sapiens, HEK-293 cell; done): Mechanistically, GPER1 activates PRKACA (protein kinase cAMP-activated catalytic subunit alpha), which in turn phosphorylates MORC2 at threonine 582 (T582). Phosphorylated MORC2 decreases its interaction with HSPA8 (heat shock protein family A [Hsp70] member 8) and LAMP2A (lysosomal associated membrane protein 2A), two core components of the chaperone-mediated autophagy (CMA) machinery, thus protecting MORC2 from lysosomal degradation by CMA.

CDK1 (Cyclin-dependent kinase 1) destabilizes MORC2 by phosphorylation at Thr717 (PSPKVIKtPVVKKTE), Thr733 (PIKLSPAtPSRKRSV).
  Evidence (PMID 36967563; Homo sapiens, HeLa cell): Mechanically, PTX and VCR activate cyclin-dependent kinase 1, which in turn induces MORC2 phosphorylation at threonine 717 (T717) and T733. Phosphorylated MORC2 enhances its interation with HSPA8 and LAMP2A, two essential components of the chaperone-mediated autophagy (CMA) mechinery, resulting in its autophagic degradation.